SynGO synapse annotation of Pfn1
GO-CAM causal activity model. Organism: Rattus norvegicus.
Rationale: Profilin-1 is detected in the the presynapse of rat hippocampus CA1 [Fig3D] and cerebellar cortex [Fig4B & C] as well as the spine in CA1 [Fig3B-D]. The presentence profilin-1 at both the pre- and postsynaptic side was also observed in cultured mouse hippocampal neurons [Fig 5A-C]. The localisation of the immuno-gold label are consistent with the role of profilins as actin regulators.. Experimental description: Figure 3 and 4 is rat tissue "Adult albino rats (Wistar) were deeply anaesthetized with ketamine (100 mg / kg) and xylazine (5 mg / kg) and perfused through the left ventricle", Figure 5 is mouse cultured neurons "Primary cultures of hippocampal neurons were prepared from C57Bl6J mice at postnatal days 0-1 as described previously" found in the material and methods
Gene products: Pfn1

Annotated activities:
1. activity of Pfn1 [PMID 15654839]
   occurs in: postsynapse (part of Schaffer collateral - CA1 synapse) [PMID 15654839]
2. activity of Pfn1 [PMID 15654839]
   occurs in: postsynapse (part of parallel fiber to Purkinje cell synapse) [PMID 15654839]